Type: small molecule
Organism: Homo sapiens

Curated causal relations that act on it:
DBH (Dopamine beta-hydroxylase) up-regulates the quantity of [this small molecule] by chemical modification.
  Evidence (PMID 7961964; Mus musculus; brain): Dopamine beta-hydroxylase (DBH; EC 1.14.17.1) catalyzes the production of the neurotransmitter and hormone norepinephrine in the third step of the catecholamine biosynthesis pathway.

dopamine (small molecule) up-regulates the quantity of [this small molecule] as its precursor.
  Evidence (PMID 7961964; Mus musculus; brain): Dopamine beta-hydroxylase (DBH; EC 1.14.17.1) catalyzes the production of the neurotransmitter and hormone norepinephrine in the third step of the catecholamine biosynthesis pathway.

PNMT (Phenylethanolamine N-methyltransferase) down-regulates the quantity of [this small molecule] by chemical modification.
  Evidence (PMID 7961964; Homo sapiens; brain): In the adrenal medulla NA ([this small molecule]) is N-methylated by the enzyme phenylethanolamine N-methyl transferase (PNMT, EC 2.1.1.28) to form A (adrenaline).

Regulated entity: noradrenaline
Identifier: CHEBI:33569